Ortholog: glutamate dehydrogenase (NAD(P)+)
KEGG ortholog K00261
Symbol: GLUD1_2, gdhA
EC: 1.4.1.3

## Reactions catalysed
  L-Glutamate + NAD+ + H2O <=> 2-Oxoglutarate + Ammonia + NADH + H+ (R00243)
  L-Glutamate + NADP+ + H2O <=> 2-Oxoglutarate + Ammonia + NADPH + H+ (R00248)

## Pathways
  Arginine biosynthesis (map00220)
  Alanine, aspartate and glutamate metabolism (map00250)
  Nitrogen metabolism (map00910)
  Metabolic pathways (map01100)
  Microbial metabolism in diverse environments (map01120)
  Carbon metabolism (map01200)
  Necroptosis (map04217)
  Proximal tubule bicarbonate reclamation (map04964)

## Modules
  Methylaspartate cycle (M00740)

## Diseases
  Familial hyperinsulinemic hypoglycemia (H01267)
  Secondary hyperammonemia (H01400)

## Functional classification
  KEGG Orthology (KO) > Brite Hierarchies > Protein families: signaling and cellular processes > Exosome
  Enzymes > 1. Oxidoreductases > 1.4  Acting on the CH-NH2 group of donors > 1.4.1  With NAD+ or NADP+ as acceptor > 1.4.1.3  glutamate dehydrogenase [NAD(P)+]
  Exosome > Exosomal proteins > Exosomal proteins of breast cancer cells

## Genes in model organisms
  Homo sapiens (human): GLUD1, GLUD2
  Mus musculus (house mouse): Glud1
  Drosophila melanogaster (fruit fly): bb8, Gdh
  Caenorhabditis elegans (nematode): gdh-1
  Arabidopsis thaliana (thale cress): GDH3, GDH2, GDH1
  Rattus norvegicus (rat): Glud1
  Danio rerio (zebrafish): glud1a, glud1b
  Oryza sativa japonica (Japanese rice): GDH3, GDH, GDH2

## Cross-references
  COG: COG0334
  GO: 0004353

## References
  Frigerio F et al. Tissue specificity of mitochondrial glutamate pathways and the control of metabolic homeostasis. Biochim Biophys Acta 1777:965-72 (2008) doi:10.1016/j.bbabio.2008.04.031
  Tapiero H et al. II. Glutamine and glutamate. Biomed Pharmacother 56:446-57 (2002) doi:10.1016/S0753-3322(02)00285-8
  Mavrothalassitis G et al. Isolation and characterization of cDNA clones encoding human liver glutamate dehydrogenase: evidence for a small gene family. Proc Natl Acad Sci U S A 85:3494-8 (1988) PMID:3368458
  Shashidharan P et al. Novel human glutamate dehydrogenase expressed in neural and testicular tissues and encoded by an X-linked intronless gene. J Biol Chem 269:16971-6 (1994) PMID:8207021
